Target: PDIK1L
Organism: Homo sapiens
Identifier: Q8N165
Protein name: Serine/threonine-protein kinase PDIK1L

Regulation collected from pathway and interaction resources:
- CTDSPL2 (CTD small phosphatase-like protein 2) activates PDIK1L [HINT, HuRI, IntAct, SIGNOR; PMID 32707033, 33961781, 32296183, 35021089]
- E2F4 (Transcription factor E2F4) regulates transcription of PDIK1L [HOCOMOCO, PAZAR, DoRothEA confidence C; PMID 21247883]
- FOXP3 (Forkhead box protein P3) regulates transcription of PDIK1L [HTRIdb; PMID 20554955]
- hsa-miR-373-3p targets the mRNA of PDIK1L [miRecords; PMID 15685193]
- Dephosphorylation at Ser194 by CTDSPL2 [SIGNOR; PMID 35021089]
- Dephosphorylation at Ser216 by CTDSPL2 [SIGNOR; PMID 35021089]
- Binding partners, no direction known: C1orf174 [HINT, HuRI, IntAct; PMID 32707033, 33961781, 25416956, 32296183]; CDC37 [HINT, IntAct; PMID 32707033, 33961781, 25036637]; HSP90AB1 [HINT, IntAct; PMID 32707033, 33961781, 22939624]

Intercellular roles and location: intracellular, receptor